beta-lactamase class D OXA-10
KEGG ortholog K18792
Symbol: blaOXA-10
EC: 3.5.2.6

Pathways:
- beta-Lactam resistance (map01501)

Functional classification:
- KEGG Orthology (KO) > Brite Hierarchies > Protein families: signaling and cellular processes > Antimicrobial resistance genes
- Enzymes > 3. Hydrolases > 3.5  Acting on carbon-nitrogen bonds, other than peptide bonds > 3.5.2  In cyclic amides > 3.5.2.6  beta-lactamase
- Antimicrobial resistance genes > Gene variants > beta-Lactamase genes > Class D [MT]
- Antimicrobial resistance: KEGG signatures [br01600.html] > Signature KOs for antimicrobial resistance

Cross-references:
- COG: COG2602
- GO: 0008800 0008658

References:
- Huovinen P et al. Sequence of PSE-2 beta-lactamase. Antimicrob Agents Chemother 32:134-6 (1988) PMID:3126705
